Possible Homo sapiens genes, matched automatically to the figure's text: POLQ, LIG3, MRE11, TOP1, TOP2B

Caption: The DDR‐dependent maintenance mechanism of ecDNA and potential therapeutic targets for treating ecDNA+ tumours. (A) Transcription–replication conflicts are more frequent on ecDNA. In order to eliminate the topological stress produced by transcription and replication of ecDNA, topoisomerases cleaves one or two DNA strands, resulting in high level DSBs on ecDNA. DDR pathway, especially alt‐NHEJ, is activated, which safeguards the amplification and maintenance of ecDNA. (B) Topoisomerases (TOP1 and TOP2B), critical molecules in DDR pathway (ATM and CHK1/2) and especially key factors associated with alt‐NHEJ pathway (LIG3 and Polθ) are promising therapeutic targets for treating ecDNA+ tumours. ecDNA, extrachromosomal DNA; DDR, DNA damage response; alt‐NHEJ, alternative non‐homologous end joining
Paper: DNA damage response pathway is a promising therapeutic target for extrachromosomal DNA‐positive tumours. Congcong Tian, et al. Clin Transl Med. 2025 Nov;15(11). PMC12587167, F1
Pathway figure: DDR‐dependent maintenance mechanism of ecDNA and potential therapeutic targets for treating ecDNA+ tumours
